(GlcA)2(GlcN)1(GlcNAc)1(S)2 (cpd21729) in ModelSEED biochemistry

KEGG G13037

Formed in:
- H2O + (GlcA)2(GlcN)1(GlcNAc)1(S)3 <=> Sulfate + (GlcA)2(GlcN)1(GlcNAc)1(S)2 (rxn39870)
Consumed in:
- Acetyl-CoA + (GlcA)2(GlcN)1(GlcNAc)1(S)2 <=> CoA + (GlcA)2(GlcNAc)2(S)2 (rxn31535, EC 2.3.1.78)